miglustat
organism not stated, Comparative Toxicogenomics Database, MeSH C059896

Miglustat results in decreased activity of protein:
- PRKCSH (PMID 24719335)
- UGCG (PMID 10037475)

Miglustat affects the localization of protein mutant form:
- CFTR (PMID 19299496)

Interactions in context:
- miglustat affects the localization of and affects the glycosylation of CFTR protein mutant form (PMID 18230692)

Effects on cell and tissue processes:
- miglustat inhibits the reaction [CFTR protein mutant form affects protein transport] (PMID 19299496)
